Reaction: Phosphatidylglycerol + Membrane-derived-oligosaccharide D-glucose = 1,2-Diacyl-sn-glycerol + Membrane-derived-oligosaccharide 6-(glycerophospho)-D-glucose
Not balanced or not checked.
Compounds:
- Phosphatidylglycerol (MNXM1107660; keggC:C00344), C8H13O10P*2, charge 0, SMILES [*]C(=O)OC[C@H](COP(=O)(O)OC[C@@H](O)CO)OC([*])=O
- Membrane-derived-oligosaccharide D-glucose (MNXM8866; keggC:C04566)
- 1,2-Diacyl-sn-glycerol (MNXM738570; keggC:C00641), C5H6O5*2, charge 0, SMILES [*]C(=O)OCC(CO)OC([*])=O
- Membrane-derived-oligosaccharide 6-(glycerophospho)-D-glucose (MNXM8865; keggC:C04809)

The same reaction in each source database:
- KEGG: Phosphatidylglycerol + Membrane-derived-oligosaccharide D-glucose <=> 1,2-Diacyl-sn-glycerol + Membrane-derived-oligosaccharide 6-(glycerophospho)-D-glucose

Names: phosphatidylglycerol:membrane-derived-oligosaccharide-D-glucose glycerophosphotransferase; phosphatidylglycerol--membrane-oligosaccharide glycerophosphotransferase
EC numbers: 2.7.8.20 (phosphatidylglycerol--membrane-oligosaccharide glycerophosphotransferase)
Source identifiers: KEGG R04511
MetaNetX MNXR148784
